SOCS4: innate immunity interactions
Curated in InnateDB. Organism: Homo sapiens.

- Complex of 3 interactors (physical association). x-ray crystallography, PMID 17997974
- SOCS4 physically interacts with EGFR (physical interaction). isothermal titration calorimetry, PMID 17997974; unspecified method, PMID 17997974
- SOCS4 physically interacts with JAK2 (physical interaction). isothermal titration calorimetry, PMID 17997974
- SOCS4 physically interacts with KIT (physical interaction). isothermal titration calorimetry, PMID 17997974